Porphyrin and Chlorophyll Metabolism in Saccharomyces cerevisiae
Subsystem of Herrgård2008_MetabolicNetwork_Yeast (BioModels MODEL0072364382), a genome-scale metabolic model of Saccharomyces cerevisiae. It holds 13 reactions.

1. 5-aminolevulinate synthase (161), EC 2.3.1.37
   Glycine + H+ + Succinyl-CoA <-> 5-Amino-4-oxopentanoate + CO2 + CoA  (mitochondrion)

2. porphobilinogen synthase (1057), EC 4.2.1.24
   2 5-Amino-4-oxopentanoate <-> H+ + 2 H2O + Porphobilinogen  (cytoplasm)

3. hydroxymethylbilane synthase (750), EC 2.5.1.61
   H2O + 4 Porphobilinogen <-> Hydroxymethylbilane + 4 Ammonium  (cytoplasm)

4. uroporphyrinogen-III synthase (1286), EC 4.2.1.75
   Hydroxymethylbilane <-> H2O + Uroporphyrinogen III  (cytoplasm)

5. uroporphyrinogen methyltransferase (1285), EC 2.1.1.107
   2 S-Adenosyl-L-methionine + Uroporphyrinogen III <-> 2 S-Adenosyl-L-homocysteine + dihydrosirohydrochlorin + H+  (cytoplasm)

6. sirohydrochlorin dehydrogenase (1170), EC 1.3.1.76
   dihydrosirohydrochlorin + NADP+ <-> H+ + NADPH + sirohydrochlorin  (cytoplasm)
   Evidence: PMID 11980703

7. sirohydrochlorin ferrochetalase (1171), EC 1.3.1.76
   Fe2+ + sirohydrochlorin <-> 3 H+ + Siroheme  (cytoplasm)
   Evidence: PMID 11980703

8. uroporphyrinogen decarboxylase (uroporphyrinogen III) (1287), EC 4.1.1.37
   4 H+ + Uroporphyrinogen III <-> 4 CO2 + Coproporphyrinogen III  (cytoplasm)

9. coproporphyrinogen oxidase (O2 required) (340), EC 1.3.3.3
   Coproporphyrinogen III + 2 H+ + O2 <-> 2 CO2 + 2 H2O + Protoporphyrinogen IX  (cytoplasm)

10. protoporphyrinogen oxidase, mitochondrial (1066), EC 1.3.3.4
   3 O2 + 2 Protoporphyrinogen IX <-> 6 H2O + 2 Protoporphyrin  (mitochondrion)

11. Ferrochelatase, mitochondrial (560), EC 4.99.1.1
   Fe2+ + Protoporphyrin <-> 2 H+ + Protoheme  (mitochondrion)

12. Heme O synthase, mitochondrial (733)
   Farnesyl diphosphate + H2O + Protoheme <-> Heme O + Diphosphate  (mitochondrion)
   Evidence: PMID 11788607

13. Heme O monooxygenase, mitochondrial (732)
   Heme O + NADH + O2 <-> H2O + Heme A + NAD+  (mitochondrion)
   Evidence: PMID 11788607